glutathione redox reactions II (GLUT-REDOX-PWY)

Organism: Pseudomonas aeruginosa PAO1
Source: PAMDB

Proteins
Glutathione reductase (gor, PA2025)

Metabolites
Hydrogen ion; NADPH; NADP+; glutathione; glutathione disulfide